# Epidermis, ears

Organism: Zea mays
Source: GreenCells
Tissue: ears

Published markers (2):
- Zm00001d026351:  -; https://doi.org/10.1016/j.devcel.2020.12.015
- Zm00001d052133:  -; https://doi.org/10.1016/j.devcel.2020.12.015
